homolactic fermentation

15 reactions in ModelSEED biochemistry, ordered through shared intermediates.

1. ATP:D-glucose 6-phosphotransferase (rxn00216): ATP + D-Glucose <=> ADP + H+ + D-glucose-6-phosphate. EC 2.7.1.1, 2.7.1.2; dG'0 -3.3 +/- 0.3 kcal/mol (openTECR)
2. Glucose 6 Phosphate Isomerase (rxn33838): D-glucose-6-phosphate <=> beta-D-Fructose 6-phosphate. EC 5.3.1.9; dG'0 0.7 +/- 0.3 kcal/mol (openTECR)
3. ATP:D-fructose-6-phosphate 1-phosphotransferase (rxn15493): ATP + beta-D-Fructose 6-phosphate <=> ADP + H+ + beta-D-Fructose 1,6-bisphosphate. EC 2.7.1.11; dG'0 -4.7 +/- 0.7 kcal/mol (openTECR)
4. beta-D-fructose-1,6-bisphosphate D-glyceraldehyde-3-phosphate-lyase (glycerone-phosphate-forming) (rxn15116): beta-D-Fructose 1,6-bisphosphate <=> Glycerone-phosphate + Glyceraldehyde3-phosphate. EC 4.1.2.13; dG'0 5.6 +/- 0.5 kcal/mol (openTECR)
5. D-glyceraldehyde-3-phosphate aldose-ketose-isomerase (rxn00747): Glyceraldehyde3-phosphate <=> Glycerone-phosphate. EC 5.3.1.1; dG'0 -1.9 +/- 0.1 kcal/mol (openTECR)
6. 2-phospho-D-glycerate hydro-lyase (phosphoenolpyruvate-forming) (rxn00459): 2-Phospho-D-glycerate <=> H2O + Phosphoenolpyruvate. EC 4.2.1.11; dG'0 -0.8 +/- 0.3 kcal/mol (openTECR)
7. ATP:pyruvate 2-O-phosphotransferase (rxn00148): ATP + Pyruvate <=> ADP + Phosphoenolpyruvate + H+. EC 2.7.1.40; dG'0 4.7 +/- 1.1 kcal/mol (openTECR)
8. (S)-Lactate:NAD+ oxidoreductase (rxn00499): NAD + L-Lactate <=> NADH + Pyruvate + H+. EC 1.1.1.27; dG'0 4.8 +/- 1.3 kcal/mol (openTECR)
9. 2-Phospho-D-glycerate 2,3-phosphomutase (rxn01106): 2-Phospho-D-glycerate <=> 3-Phosphoglycerate. EC 5.4.2.1, 5.4.2.11, 5.4.2.12; dG'0 -1.4 +/- 0.2 kcal/mol (openTECR)
10. ATP:3-phospho-D-glycerate 1-phosphotransferase (rxn01100): ATP + 3-Phosphoglycerate <=> ADP + 1,3-Bisphospho-D-glycerate. EC 2.7.2.3; dG'0 4.9 +/- 0.3 kcal/mol (openTECR)
11. D-glyceraldehyde-3-phosphate:NAD+ oxidoreductase (phosphorylating) (rxn00781): NAD + Phosphate + Glyceraldehyde3-phosphate <=> NADH + H+ + 1,3-Bisphospho-D-glycerate. EC 1.2.1.12, 1.2.1.59; dG'0 0.5 +/- 0.6 kcal/mol (openTECR)
12. ATP:beta-D-glucose 6-phosphotransferase (rxn01169): ATP + beta-D-Glucose <=> ADP + H+ + beta-D-Glucose 6-phosphate. EC 2.7.1.1, 2.7.1.2; dG'0 -3.3 +/- 0.3 kcal/mol (openTECR)
13. beta-D-Glucose 6-phosphate ketol-isomerase (rxn02380): beta-D-Glucose 6-phosphate <=> D-fructose-6-phosphate. EC 5.3.1.9; dG'0 0.7 +/- 0.3 kcal/mol (openTECR)
14. unnamed reaction (rxn47178): ADP + H+ => ATP + Pyruvate. dG'0 -293.0 +/- 1.5 kcal/mol (dGPredictor)
15. glucose-6-phosphate isomerase (rxn20522): beta-D-Glucose 6-phosphate <=> beta-D-Fructose 6-phosphate. EC 5.3.1.9; dG'0 0.7 +/- 0.3 kcal/mol (openTECR)

Classes: Sucrose Degradation; Fermentation to Lactate; Pyruvate Fermentation to Ehanol; Fermentation to Acetate; Fermentation of Pyruvate; Fermentation to Short-Chain Fatty Acids; Fermentation to Alcohols; ; Sugar Degradation; Carboxylate Degradation; Carbohydrate Degradation; Generation of Precursor Metabolite and Energy; Degradation/Utilization/Assimilation

Contains: D-sorbitol biosynthesis I; glycolysis III (from glucose); pyruvate fermentation to lactate